A KEGG reference pathway (all organisms)

[Compounds]
Bretylium (C06855)
Clofilium (C13772)
Azimilide (C13777)

This pathway is Antiarrhythmic drugs.
KEGG reference pathway map07037
Class: Pathway map

[Related pathways]
Calcium channel blocking drugs (map07036)
beta-Adrenergic receptor agonists/antagonists (map07214)

[References]
Fukai S. [New Drugs Today (6th ed)] (In Japanese) Jiho (1995)
Tanaka C and Kato R (eds). [New Pharmacology (4th ed)] (In Japanese) Nankodo (2002)
Castro A et al. New antiarrhythmic drugs for the treatment of atrial fibrillation. Pacing Clin Electrophysiol 25:249-59 (2002) doi:10.1046/j.1460-9592.2002.00249.x
Woosley RL and Funck-Brentano C. Overview of the clinical pharmacology of antiarrhythmic drugs. Am J Cardiol 61:61A-69A (1988) PMID:2447771
PubMed ids linked to this entry: 11916001, 2447771
